Glycan: (Man)1 (Cer)1
KEGG glycan G12506

[Properties]
- Mass: 162.1 (Cer)
- Composition: (Man)1 (Cer)1

[Cross-references]
- CCSD
- GlyTouCan: G74840NI
